Possible Homo sapiens genes, matched automatically to the figure's text: CTH, CBS, KLK3, SH2B2, CAT, CRAT, GLYAT

Caption: Bacterial H2S synthesis and reactions catalyzed by CGLs. (A) Scheme of the known H2S production pathways in bacteria: Sulfate Reduction Pathway (SRP) (grey arrows), 3-Mercaptopyruvate Sulfurtransferase (3-MST) pathway (dashed arrows) and Reverse Transsulfuration Pathway (RTP) (black arrows). The first step in the SRP is the activation of sulfate by the bifunctional sulfate adenylyltransferase subunit1/adenylylsulfate kinase (CysND), which converts ATP and sulfate to AMP and adenosine 5′-phosphosulfate (APS). The APS is transformed into 3′-phosphoadenosine 5′-phosphosulfate (PAPS) by adenylyl-sulfate kinase (CysC), and then reduced to sulfite (SO32−) by phosphoadenosine phosphosulfate reductase (CysH). Sulfite is subsequently reduced to hydrogen sulfide (H2S) by sulfite reductase (SR, CysI). On the other hand, the 3-MST pathway initiates with the conversion of cysteine into 3-mercaptopyruvate by the enzyme cystine aminotransferase (CAT). CAT transfers an amino group from cysteine to α-ketoglutarate, yielding 3-mercaptopyruvate and glutamate. Once formed, 3-mercaptopyruvate serves as a substrate for the enzyme 3-Mercaptopyruvate Sulfurtransferase (3-MST). 3-MST catalyzes the transfer of a sulfur atom from 3-mercaptopyruvate to an acceptor molecule, leading to the production of H2S. Finally, the H2S production via RTP (explained detail in the “Introduction” section) involves the desulfuration of cysteine. Key enzymes in RTP are cystathionine β-synthase (CBS) and cystathionine γ-lyase (CSE) (widely described in this manuscript). Abbreviations: SO42− (sulfate); SO32− (sulfite); 3-mercaptopyruvate sulfurtransferase (3-MST); persulfidated 3-MST (3-MST-SS); Cystathionine β-synthase (CBS); Cystathionine γ-lyase (CGL); (B) Reactions catalyzed by CGL. The first α,γ-elimination of l-Cth (reaction 1) represents the canonical CGL reaction, which does not lead to production of H2S. The α,β elimination of L-Cth (reaction 2) refers to as the β-lyase activity of CGL which, like reaction 1, does not produce H2S. However, CGL catalyzes several alternative reactions using l-Hcys and/or l-Cys as substrates generating H2S (reactions 3–7).
Paper: Catalytic specificity and crystal structure of cystathionine γ-lyase from Pseudomonas aeruginosa. Marco Pedretti, et al. Sci Rep. 2024;14:9364. PMC11039470, F1
Pathway figure: Catalytic specificity and crystal structure of cystathionine Gamma-lyase from Pseudomonas aeruginosa
